hydroxymethylpyrimidine/phosphomethylpyrimidine kinase

Organism: Saccharomyces cerevisiae S288C

Subunits:
hydroxymethylpyrimidine/phosphomethylpyrimidine kinase THI20 (THI20, UniProt Q08224), EC 2.7.1.49; 2.7.4.7. Catalyzes the phosphorylation of hydroxymethylpyrimidine phosphate (HMP-P) to HMP-PP, and also probably that of HMP to HMP-P.
hydroxymethylpyrimidine/phosphomethylpyrimidine kinase THI21 (THI21, UniProt Q08975), EC 2.7.1.49; 2.7.4.7. Catalyzes the phosphorylation of hydroxymethylpyrimidine phosphate (HMP-P) to HMP-PP, and also probably that of HMP to HMP-P.

Reactions catalysed:
Adenosine triphosphate + 4-Amino-5-hydroxymethyl-2-methylpyrimidine => 4-amino-2-methyl-5-phosphomethylpyrimidine + Adenosine diphosphate
Adenosine triphosphate + 4-amino-2-methyl-5-phosphomethylpyrimidine => Adenosine diphosphate + 2-Methyl-4-amino-5-hydroxymethylpyrimidine diphosphate
4-Amino-5-hydroxymethyl-2-methylpyrimidine + Adenosine triphosphate => Adenosine diphosphate + Hydrogen Ion + 4-amino-2-methyl-5-phosphomethylpyrimidine